Organism: Mus musculus

Ligands in cell-cell communication lists:
- Sell (L-selectin): listed by Baccin 2020; most lists have ligand and receptor the other way round; membrane ligand; curators' verdict: correct; PMID 19118161

Receptor: Podxl2
Protein name: Podocalyxin-like protein 2